Tetrachlorodibenzodioxin (part 23 of 41)
Mus musculus, Comparative Toxicogenomics Database, MeSH D013749

- [Tetrachlorodibenzodioxin co-treated with Ethinyl Estradiol] results in increased expression of ELA3B mRNA (PMID 17942748)
- [Tetrachlorodibenzodioxin co-treated with Ethinyl Estradiol] results in increased expression of ELAC2 mRNA (PMID 17942748)
- [Tetrachlorodibenzodioxin co-treated with Ethinyl Estradiol] results in increased expression of ELAVL1 mRNA (PMID 17942748)
- [Tetrachlorodibenzodioxin co-treated with Ethinyl Estradiol] results in increased expression of ELF4 mRNA (PMID 17942748)
- [Tetrachlorodibenzodioxin co-treated with Ethinyl Estradiol] results in increased expression of ELK1 mRNA (PMID 17942748)
- [Tetrachlorodibenzodioxin co-treated with Ethinyl Estradiol] results in increased expression of ELK3 mRNA (PMID 17942748)
- [TIPARP gene mutant form results in increased susceptibility to Tetrachlorodibenzodioxin] which results in decreased expression of ELL mRNA (PMID 25975270)
- [TIPARP gene mutant form results in increased susceptibility to Tetrachlorodibenzodioxin] which results in decreased expression of ELL2 mRNA (PMID 25975270)
- [TIPARP gene mutant form results in increased susceptibility to Tetrachlorodibenzodioxin] which results in decreased expression of ELOB mRNA (PMID 25975270)
- [Tetrachlorodibenzodioxin co-treated with Ethinyl Estradiol] results in increased expression of ELOVL5 mRNA (PMID 17942748)
- 2,4,5,2',4',5'-hexachlorobiphenyl promotes the reaction [Tetrachlorodibenzodioxin results in decreased expression of ELOVL6 mRNA] (PMID 21851831)
- [Tetrachlorodibenzodioxin co-treated with Ethinyl Estradiol] results in increased expression of ELOVL6 mRNA (PMID 17942748)
- Tetrachlorodibenzodioxin promotes the reaction [2,4,5,2',4',5'-hexachlorobiphenyl results in decreased expression of ELOVL6 mRNA] (PMID 21851831)
- [Tetrachlorodibenzodioxin co-treated with Ethinyl Estradiol] results in increased expression of ELP1 mRNA (PMID 17942748)
- [Tetrachlorodibenzodioxin co-treated with Ethinyl Estradiol] results in increased expression of EMID1 mRNA (PMID 17942748)
- [Tetrachlorodibenzodioxin co-treated with Ethinyl Estradiol] results in increased expression of EMILIN1 mRNA (PMID 17942748)
- [Tetrachlorodibenzodioxin co-treated with Ethinyl Estradiol] results in increased expression of EML2 mRNA (PMID 17942748)
- [TIPARP gene mutant form results in increased susceptibility to Tetrachlorodibenzodioxin] which results in increased expression of EML4 mRNA (PMID 25975270)
- Tetrachlorodibenzodioxin inhibits the reaction [[Dexamethasone co-treated with Rosiglitazone co-treated with 1-Methyl-3-isobutylxanthine co-treated with INS1 protein] results in decreased expression of EMP1 mRNA] (PMID 16054899)
- [Tetrachlorodibenzodioxin co-treated with Ethinyl Estradiol] results in increased expression of EMP2 mRNA (PMID 17942748)
- [Tetrachlorodibenzodioxin co-treated with Ethinyl Estradiol] results in increased expression of EMP3 mRNA (PMID 17942748)
- [Tetrachlorodibenzodioxin co-treated with Ethinyl Estradiol] results in increased expression of ENAH mRNA (PMID 17942748)
- Tetrachlorodibenzodioxin promotes the reaction [tributyltin results in decreased expression of ENAM mRNA] (PMID 22749964)
- [Tetrachlorodibenzodioxin co-treated with Ethinyl Estradiol] results in increased expression of ENDOG mRNA (PMID 17942748)
- [Tetrachlorodibenzodioxin co-treated with Ethinyl Estradiol] results in decreased expression of ENDOU mRNA (PMID 17942748)
- [TIPARP gene mutant form results in increased susceptibility to Tetrachlorodibenzodioxin] which results in increased expression of ENDOU mRNA (PMID 25975270)
- [Tetrachlorodibenzodioxin co-treated with Ethinyl Estradiol] results in increased expression of ENO2 mRNA (PMID 17942748)
- [Tetrachlorodibenzodioxin co-treated with Ethinyl Estradiol] results in increased expression of ENO3 mRNA (PMID 17942748)
- [Tetrachlorodibenzodioxin affects the methylation of ENPP2 intron] which results in increased expression of ENPP2 mRNA (PMID 33017471, 33017471)
- [Tetrachlorodibenzodioxin co-treated with Ethinyl Estradiol] results in decreased expression of ENPP2 mRNA (PMID 17942748)
- Tetrachlorodibenzodioxin inhibits the reaction [[Dexamethasone co-treated with Rosiglitazone co-treated with 1-Methyl-3-isobutylxanthine co-treated with INS1 protein] results in increased expression of ENPP2 mRNA] (PMID 16054899)
- [Tetrachlorodibenzodioxin co-treated with Ethinyl Estradiol] results in increased expression of ENPP5 mRNA (PMID 17942748)
- [Tetrachlorodibenzodioxin co-treated with Ethinyl Estradiol] results in increased expression of ENPP6 mRNA (PMID 17942748)
- [TIPARP gene mutant form results in increased susceptibility to Tetrachlorodibenzodioxin] which results in increased expression of ENTPD2 mRNA (PMID 25975270)
- [TIPARP gene mutant form results in increased susceptibility to Tetrachlorodibenzodioxin] which results in increased expression of ENTPD5 mRNA (PMID 25975270)
- [TIPARP gene mutant form results in increased susceptibility to Tetrachlorodibenzodioxin] which results in decreased expression of EOGT mRNA (PMID 25975270)
- [Tetrachlorodibenzodioxin co-treated with Ethinyl Estradiol] results in increased expression of EP400 mRNA (PMID 17942748)
- [Tetrachlorodibenzodioxin affects the methylation of EPB41L1 intron] which results in decreased expression of EPB41L1 mRNA (PMID 33017471, 33017471)
- [Tetrachlorodibenzodioxin co-treated with Ethinyl Estradiol] results in decreased expression of EPB41L2 mRNA (PMID 17942748)
- [Tetrachlorodibenzodioxin affects the methylation of EPB41L4A intron] which results in decreased expression of EPB41L4A mRNA (PMID 33017471, 33017471)
- [Tetrachlorodibenzodioxin co-treated with Ethinyl Estradiol] results in increased expression of EPB41L4B mRNA (PMID 17942748)
- [Tetrachlorodibenzodioxin co-treated with Ethinyl Estradiol] results in increased expression of EPCAM mRNA (PMID 17942748)
- [TIPARP gene mutant form results in increased susceptibility to Tetrachlorodibenzodioxin] which results in increased expression of EPGN mRNA (PMID 25975270)
- [Tetrachlorodibenzodioxin co-treated with Ethinyl Estradiol] results in increased expression of EPHA2 mRNA (PMID 17942748)
- [Tetrachlorodibenzodioxin co-treated with Ethinyl Estradiol] results in increased expression of EPHA4 mRNA (PMID 17942748)
- [Tetrachlorodibenzodioxin co-treated with 2,4,5,2',4',5'-hexachlorobiphenyl co-treated with Diethylhexyl Phthalate co-treated with bisphenol A] results in increased expression of EPHX1 mRNA (PMID 28433925)
- [Tetrachlorodibenzodioxin co-treated with Ethinyl Estradiol] results in decreased expression of EPHX1 mRNA (PMID 17942748)
- Tetrachlorodibenzodioxin inhibits the reaction [NFE2L2 gene mutant form results in decreased expression of EPHX1 mRNA] (PMID 21846477)
- [Tetrachlorodibenzodioxin co-treated with 2,4,5,2',4',5'-hexachlorobiphenyl co-treated with Diethylhexyl Phthalate co-treated with bisphenol A] results in increased expression of EPHX2 mRNA (PMID 28433925)
- Tetrachlorodibenzodioxin inhibits the reaction [[Dexamethasone co-treated with Rosiglitazone co-treated with 1-Methyl-3-isobutylxanthine co-treated with INS1 protein] results in increased expression of EPHX2 mRNA] (PMID 16054899)
- [TIPARP gene mutant form results in increased susceptibility to Tetrachlorodibenzodioxin] which results in increased expression of EPS8L2 mRNA (PMID 25975270)
- [Tetrachlorodibenzodioxin co-treated with Ethinyl Estradiol] results in increased expression of EPS8L3 mRNA (PMID 17942748)
- [Tetrachlorodibenzodioxin co-treated with Decitabine] results in increased expression of ERAL1 mRNA (PMID 15251184)
- [TIPARP gene mutant form results in increased susceptibility to Tetrachlorodibenzodioxin] which results in increased expression of ERBB3 mRNA (PMID 25975270)
- [Tetrachlorodibenzodioxin co-treated with Ethinyl Estradiol] results in increased expression of ERCC1 mRNA (PMID 17942748)
- [Tetrachlorodibenzodioxin co-treated with Ethinyl Estradiol] results in increased expression of ERCC8 mRNA (PMID 17942748)
- [TIPARP gene mutant form results in increased susceptibility to Tetrachlorodibenzodioxin] which results in increased expression of EREG mRNA (PMID 25975270)
- [TIPARP gene mutant form results in increased susceptibility to Tetrachlorodibenzodioxin] which results in decreased expression of ERG mRNA (PMID 25975270)
- [Tetrachlorodibenzodioxin co-treated with Ethinyl Estradiol] results in increased expression of ERH mRNA (PMID 17942748)
- [Tetrachlorodibenzodioxin co-treated with Ethinyl Estradiol] results in increased expression of ERI3 mRNA (PMID 17942748)
- [Tetrachlorodibenzodioxin co-treated with Ethinyl Estradiol] results in increased expression of ERLIN1 mRNA (PMID 17942748)
- [Tetrachlorodibenzodioxin co-treated with Ethinyl Estradiol] results in increased expression of ERLIN2 mRNA (PMID 17942748)
- [TIPARP gene mutant form results in increased susceptibility to Tetrachlorodibenzodioxin] which results in increased expression of ERMP1 mRNA (PMID 25975270)
- [TIPARP gene mutant form results in increased susceptibility to Tetrachlorodibenzodioxin] which results in decreased expression of ERO1A mRNA (PMID 25975270)
- [Tetrachlorodibenzodioxin co-treated with Ethinyl Estradiol] results in increased expression of ERP29 mRNA (PMID 17942748)
- [Tetrachlorodibenzodioxin co-treated with Ethinyl Estradiol] results in increased expression of ERP44 mRNA (PMID 17942748)
- [Tetrachlorodibenzodioxin co-treated with Ethinyl Estradiol] results in increased expression of ESAM mRNA (PMID 17942748)
- [TIPARP gene mutant form results in increased susceptibility to Tetrachlorodibenzodioxin] which results in decreased expression of ESAM mRNA (PMID 25975270)
- [Tetrachlorodibenzodioxin co-treated with Ethinyl Estradiol] results in increased expression of ESD mRNA (PMID 17942748)
- [Tetrachlorodibenzodioxin co-treated with Ethinyl Estradiol] results in increased expression of ESPL1 mRNA (PMID 17942748)
- [bisphenol A co-treated with Tetrachlorodibenzodioxin co-treated with 2,4,5,2',4',5'-hexachlorobiphenyl co-treated with Diethylhexyl Phthalate] affects the reaction [[Dietary Fats co-treated with Sucrose] affects the expression of ESR1 protein] (PMID 25909471)
- [Dietary Sucrose co-treated with Dietary Fats co-treated with bisphenol A co-treated with Diethylhexyl Phthalate co-treated with Tetrachlorodibenzodioxin co-treated with 2,4,5,2',4',5'-hexachlorobiphenyl] affects the expression of ESR1 mRNA (PMID 30722647)
- [Estradiol co-treated with Tetrachlorodibenzodioxin] results in decreased expression of ESR1 protein (PMID 12612060)
- [Tetrachlorodibenzodioxin co-treated with 2,4,5,2',4',5'-hexachlorobiphenyl co-treated with Diethylhexyl Phthalate co-treated with bisphenol A co-treated with Dietary Fats co-treated with Dietary Sucrose] results in decreased expression of ESR1 mRNA (PMID 32784060)
- [Tetrachlorodibenzodioxin co-treated with 2,4,5,2',4',5'-hexachlorobiphenyl co-treated with Diethylhexyl Phthalate co-treated with bisphenol A] results in increased expression of ESR1 mRNA (PMID 29175711)
- [Tetrachlorodibenzodioxin co-treated with bisphenol A co-treated with 2,4,5,2',4',5'-hexachlorobiphenyl co-treated with Diethylhexyl Phthalate co-treated with Dietary Fats] results in increased expression of ESR1 mRNA (PMID 23756648)
- [Tetrachlorodibenzodioxin co-treated with bisphenol A co-treated with 2,4,5,2',4',5'-hexachlorobiphenyl co-treated with Diethylhexyl Phthalate] inhibits the reaction [Dietary Fats results in increased expression of ESR1 mRNA] (PMID 23756648)
- [Tetrachlorodibenzodioxin co-treated with bisphenol A co-treated with 2,4,5,2',4',5'-hexachlorobiphenyl co-treated with Diethylhexyl Phthalate] inhibits the reaction [Dietary Fats results in increased expression of ESR1 protein] (PMID 23756648)
- [Tetrachlorodibenzodioxin co-treated with Ethinyl Estradiol] results in increased expression of ESR1 mRNA (PMID 17942748)
- [Tetrachlorodibenzodioxin co-treated with 2,4,5,2',4',5'-hexachlorobiphenyl co-treated with Diethylhexyl Phthalate co-treated with bisphenol A co-treated with Dietary Fats co-treated with Dietary Sucrose] results in decreased expression of ESR2 mRNA (PMID 32784060)
- [Tetrachlorodibenzodioxin co-treated with 2,4,5,2',4',5'-hexachlorobiphenyl co-treated with Diethylhexyl Phthalate co-treated with bisphenol A] results in decreased expression of ESR2 mRNA (PMID 32784060)
- [Tetrachlorodibenzodioxin co-treated with Ethinyl Estradiol] results in increased expression of ESR2 mRNA (PMID 17942748)
- [Tetrachlorodibenzodioxin co-treated with 2,4,5,2',4',5'-hexachlorobiphenyl co-treated with Diethylhexyl Phthalate co-treated with bisphenol A] results in increased expression of ESRRA mRNA (PMID 28433925)
- [Tetrachlorodibenzodioxin co-treated with Ethinyl Estradiol] results in increased expression of ETFDH mRNA (PMID 17942748)
- [TIPARP gene mutant form results in increased susceptibility to Tetrachlorodibenzodioxin] which results in decreased expression of ETNK2 mRNA (PMID 25975270)
- [TIPARP gene mutant form results in increased susceptibility to Tetrachlorodibenzodioxin] which results in increased expression of ETNPPL mRNA (PMID 25975270)
- [TIPARP gene mutant form results in increased susceptibility to Tetrachlorodibenzodioxin] which results in decreased expression of ETS1 mRNA (PMID 25975270)
- [TIPARP gene mutant form results in increased susceptibility to Tetrachlorodibenzodioxin] which results in increased expression of ETV6 mRNA (PMID 25975270)
- [Tetrachlorodibenzodioxin co-treated with Ethinyl Estradiol] results in increased expression of EVC mRNA (PMID 17942748)
- [Tetrachlorodibenzodioxin co-treated with Ethinyl Estradiol] results in increased expression of EVI2A mRNA (PMID 17942748)
- [TIPARP gene mutant form results in increased susceptibility to Tetrachlorodibenzodioxin] which results in increased expression of EVI5 mRNA (PMID 25975270)
- [Tetrachlorodibenzodioxin co-treated with Ethinyl Estradiol] results in increased expression of EWSR1 mRNA (PMID 17942748)
- [Tetrachlorodibenzodioxin co-treated with Ethinyl Estradiol] results in increased expression of EXO70 mRNA (PMID 17942748)
- [TIPARP gene mutant form results in increased susceptibility to Tetrachlorodibenzodioxin] which results in increased expression of EXOC3 mRNA (PMID 25975270)
- [Tetrachlorodibenzodioxin co-treated with Ethinyl Estradiol] results in increased expression of EXOG mRNA (PMID 17942748)
- [TIPARP gene mutant form results in increased susceptibility to Tetrachlorodibenzodioxin] which results in decreased expression of EXOG mRNA (PMID 25975270)
- [Tetrachlorodibenzodioxin co-treated with Ethinyl Estradiol] results in increased expression of EXOSC1 mRNA (PMID 17942748)
- [Tetrachlorodibenzodioxin co-treated with Ethinyl Estradiol] results in increased expression of EXOSC10 mRNA (PMID 17942748)
- [Tetrachlorodibenzodioxin co-treated with Ethinyl Estradiol] results in increased expression of EXOSC4 mRNA (PMID 17942748)
- [Tetrachlorodibenzodioxin co-treated with Ethinyl Estradiol] results in increased expression of EXOSC5 mRNA (PMID 17942748)
- [Tetrachlorodibenzodioxin co-treated with Ethinyl Estradiol] results in increased expression of EXT1 mRNA (PMID 17942748)
- [Tetrachlorodibenzodioxin co-treated with Ethinyl Estradiol] results in increased expression of EXT2 mRNA (PMID 17942748)
- [Tetrachlorodibenzodioxin co-treated with Ethinyl Estradiol] results in increased expression of EYA2 mRNA (PMID 17942748)
- [Tetrachlorodibenzodioxin co-treated with Ethinyl Estradiol] results in increased expression of EYA3 mRNA (PMID 17942748)
- [Tetrachlorodibenzodioxin co-treated with Ethinyl Estradiol] results in increased expression of EZH2 mRNA (PMID 17942748)
- [Tetrachlorodibenzodioxin results in decreased expression of MIR101A] which results in increased expression of EZH2 protein (PMID 21602190)
- [Tetrachlorodibenzodioxin co-treated with Ethinyl Estradiol] results in increased expression of F10 mRNA (PMID 17942748)
- [Tetrachlorodibenzodioxin co-treated with Ethinyl Estradiol] results in decreased expression of F2 mRNA (PMID 17942748)
- F2R affects the susceptibility to Tetrachlorodibenzodioxin (PMID 27613713)
- F2R gene mutant form inhibits the reaction [Tetrachlorodibenzodioxin results in increased expression of and results in increased secretion of IL6 protein] (PMID 27613713)
- [Tetrachlorodibenzodioxin co-treated with Ethinyl Estradiol] results in increased expression of F8 mRNA (PMID 17942748)
- [TIPARP gene mutant form results in increased susceptibility to Tetrachlorodibenzodioxin] which results in decreased expression of F8 mRNA (PMID 25975270)
- [Tetrachlorodibenzodioxin co-treated with Ethinyl Estradiol] results in increased expression of FAAH mRNA (PMID 17942748)
- [Tetrachlorodibenzodioxin co-treated with Ethinyl Estradiol] results in increased expression of FABP1 mRNA (PMID 17942748)
- 2,4,5,2',4',5'-hexachlorobiphenyl inhibits the reaction [Tetrachlorodibenzodioxin results in increased expression of FABP12 mRNA] (PMID 21851831)
- [Tetrachlorodibenzodioxin co-treated with 2,4,5,2',4',5'-hexachlorobiphenyl co-treated with Diethylhexyl Phthalate co-treated with bisphenol A] results in decreased expression of FABP12 mRNA (PMID 28433925)
- Tetrachlorodibenzodioxin inhibits the reaction [2,4,5,2',4',5'-hexachlorobiphenyl results in decreased expression of FABP12 mRNA] (PMID 21851831)
- [TIPARP gene mutant form results in increased susceptibility to Tetrachlorodibenzodioxin] which results in increased expression of FABP12 mRNA (PMID 25975270)
- [TIPARP gene mutant form results in increased susceptibility to Tetrachlorodibenzodioxin] which results in increased expression of FABP2 mRNA (PMID 25975270)
- [Tetrachlorodibenzodioxin co-treated with Ethinyl Estradiol] results in increased expression of FABP3 mRNA (PMID 17942748)
- [Dietary Sucrose co-treated with Dietary Fats co-treated with bisphenol A co-treated with Diethylhexyl Phthalate co-treated with Tetrachlorodibenzodioxin co-treated with 2,4,5,2',4',5'-hexachlorobiphenyl] results in increased expression of FABP4 mRNA (PMID 30722647)
- Tetrachlorodibenzodioxin inhibits the reaction [[Dexamethasone co-treated with Rosiglitazone co-treated with 1-Methyl-3-isobutylxanthine co-treated with INS1 protein] results in increased expression of FABP4 mRNA] (PMID 16054899)
- [Tetrachlorodibenzodioxin co-treated with Ethinyl Estradiol] results in increased expression of FABP5 mRNA (PMID 17942748)
- [Tetrachlorodibenzodioxin co-treated with Ethinyl Estradiol] results in increased expression of FADD mRNA (PMID 17942748)
- [Tetrachlorodibenzodioxin co-treated with Ethinyl Estradiol] results in increased expression of FADS1 mRNA (PMID 17942748)
- [Tetrachlorodibenzodioxin co-treated with Ethinyl Estradiol] results in increased expression of FADS3 mRNA (PMID 17942748)
- [Tetrachlorodibenzodioxin co-treated with Ethinyl Estradiol] results in increased expression of FAF1 mRNA (PMID 17942748)
- [Tetrachlorodibenzodioxin co-treated with Ethinyl Estradiol] results in increased expression of FAH mRNA (PMID 17942748)
- [TIPARP gene mutant form results in increased susceptibility to Tetrachlorodibenzodioxin] which results in decreased expression of FAM107A mRNA (PMID 25975270)
- [Tetrachlorodibenzodioxin affects the methylation of FAM107B promoter] which results in increased expression of FAM107B mRNA (PMID 33017471, 33017471)
- [Tetrachlorodibenzodioxin affects the methylation of FAM129A intron] which results in decreased expression of FAM129A mRNA (PMID 33017471, 33017471)
- [Tetrachlorodibenzodioxin co-treated with Ethinyl Estradiol] results in increased expression of FAM3B mRNA (PMID 17942748)
- [Tetrachlorodibenzodioxin co-treated with Ethinyl Estradiol] results in increased expression of FAM3D mRNA (PMID 17942748)
- [NFE2L2 gene mutant form results in increased susceptibility to Tetrachlorodibenzodioxin] which results in increased expression of FAN1 mRNA (PMID 21846477)
- [Tetrachlorodibenzodioxin co-treated with Ethinyl Estradiol] results in increased expression of FANCA mRNA (PMID 17942748)
- [Tetrachlorodibenzodioxin co-treated with Ethinyl Estradiol] results in decreased expression of FANCC mRNA (PMID 17942748)
- [Tetrachlorodibenzodioxin co-treated with Ethinyl Estradiol] results in increased expression of FANK1 mRNA (PMID 17942748)
- [Tetrachlorodibenzodioxin co-treated with Ethinyl Estradiol] results in increased expression of FAP mRNA (PMID 17942748)
- [Tetrachlorodibenzodioxin co-treated with Ethinyl Estradiol] results in increased expression of FAR1 mRNA (PMID 17942748)
- [Tetrachlorodibenzodioxin co-treated with Ethinyl Estradiol] results in increased expression of FARS2 mRNA (PMID 17942748)
- [Tetrachlorodibenzodioxin co-treated with Ethinyl Estradiol] results in increased expression of FARSA mRNA (PMID 17942748)
- [Tetrachlorodibenzodioxin co-treated with Ethinyl Estradiol] results in increased expression of FARSB mRNA (PMID 17942748)
- alpha-naphthoflavone inhibits the reaction [Tetrachlorodibenzodioxin results in increased expression of FAS mRNA] (PMID 16940415)
- FAS protein results in increased susceptibility to Tetrachlorodibenzodioxin (PMID 10527913, 11551431)
- FAS results in increased susceptibility to Tetrachlorodibenzodioxin (PMID 8658555)
- Tetrachlorodibenzodioxin inhibits the reaction [[Dexamethasone co-treated with Rosiglitazone co-treated with 1-Methyl-3-isobutylxanthine co-treated with INS1 protein] results in decreased expression of FAS mRNA] (PMID 16054899)
- alpha-naphthoflavone inhibits the reaction [Tetrachlorodibenzodioxin results in increased expression of FASL mRNA] (PMID 16940415)
- FASL protein results in increased susceptibility to Tetrachlorodibenzodioxin (PMID 10527913, 11551431)
- NFKB1 protein affects the reaction [Tetrachlorodibenzodioxin results in increased expression of FASL protein] (PMID 15972635)
- RELA protein affects the reaction [Tetrachlorodibenzodioxin results in increased expression of FASL protein] (PMID 15972635)
- 2,4,5,2',4',5'-hexachlorobiphenyl promotes the reaction [Tetrachlorodibenzodioxin results in decreased expression of FASN mRNA] (PMID 21851831)
- [Tetrachlorodibenzodioxin co-treated with 2,4,5,2',4',5'-hexachlorobiphenyl co-treated with Diethylhexyl Phthalate co-treated with bisphenol A] results in decreased expression of FASN mRNA (PMID 28433925)
- [Tetrachlorodibenzodioxin co-treated with Ethinyl Estradiol] results in decreased expression of FASN mRNA (PMID 17942748)
- Tetrachlorodibenzodioxin inhibits the reaction [Dietary Fats results in increased expression of FASN mRNA] (PMID 27713108)
- Tetrachlorodibenzodioxin promotes the reaction [2,4,5,2',4',5'-hexachlorobiphenyl results in decreased expression of FASN mRNA] (PMID 21851831)
- TIPARP gene mutant form inhibits the reaction [Tetrachlorodibenzodioxin results in increased expression of FASN mRNA] (PMID 25975270)
- [Tetrachlorodibenzodioxin co-treated with Ethinyl Estradiol] results in increased expression of FASTK mRNA (PMID 17942748)
- [Tetrachlorodibenzodioxin co-treated with Ethinyl Estradiol] results in increased expression of FAU mRNA (PMID 17942748)
- [Tetrachlorodibenzodioxin affects the methylation of FAXC intron] which results in increased expression of FAXC mRNA (PMID 33017471, 33017471)
- [Tetrachlorodibenzodioxin co-treated with Ethinyl Estradiol] results in increased expression of FBH1 mRNA (PMID 17942748)
- [Tetrachlorodibenzodioxin co-treated with Ethinyl Estradiol] results in increased expression of FBLN2 mRNA (PMID 17942748)
- [Tetrachlorodibenzodioxin co-treated with Ethinyl Estradiol] results in increased expression of FBN1 mRNA (PMID 17942748)
- Tetrachlorodibenzodioxin inhibits the reaction [[Dexamethasone co-treated with Rosiglitazone co-treated with 1-Methyl-3-isobutylxanthine co-treated with INS1 protein] results in decreased expression of FBN2 mRNA] (PMID 16054899)
- [TIPARP gene mutant form results in increased susceptibility to Tetrachlorodibenzodioxin] which results in decreased expression of FBRS mRNA (PMID 25975270)
- [Tetrachlorodibenzodioxin co-treated with Ethinyl Estradiol] results in increased expression of FBXL15 mRNA (PMID 17942748)
- [Tetrachlorodibenzodioxin co-treated with Ethinyl Estradiol] results in increased expression of FBXL19 mRNA (PMID 17942748)
- [Tetrachlorodibenzodioxin co-treated with Ethinyl Estradiol] results in increased expression of FBXL8 mRNA (PMID 17942748)
- [TIPARP gene mutant form results in increased susceptibility to Tetrachlorodibenzodioxin] which results in increased expression of FBXO21 mRNA (PMID 25975270)
- [Tetrachlorodibenzodioxin co-treated with Ethinyl Estradiol] results in increased expression of FBXO34 mRNA (PMID 17942748)
- [Tetrachlorodibenzodioxin co-treated with Ethinyl Estradiol] results in increased expression of FBXO44 mRNA (PMID 17942748)
- [Tetrachlorodibenzodioxin co-treated with Ethinyl Estradiol] results in increased expression of FBXO6 mRNA (PMID 17942748)
- [Tetrachlorodibenzodioxin co-treated with Ethinyl Estradiol] results in increased expression of FBXO9 mRNA (PMID 17942748)
- [Tetrachlorodibenzodioxin co-treated with Ethinyl Estradiol] results in increased expression of FBXW11 mRNA (PMID 17942748)
- [Tetrachlorodibenzodioxin co-treated with Ethinyl Estradiol] results in increased expression of FBXW2 mRNA (PMID 17942748)
- [Tetrachlorodibenzodioxin co-treated with Ethinyl Estradiol] results in increased expression of FBXW4 mRNA (PMID 17942748)
- [Tetrachlorodibenzodioxin co-treated with Ethinyl Estradiol] results in increased expression of FBXW5 mRNA (PMID 17942748)
- [Tetrachlorodibenzodioxin co-treated with Ethinyl Estradiol] results in increased expression of FBXW7 mRNA (PMID 17942748)
- [TIPARP gene mutant form results in increased susceptibility to Tetrachlorodibenzodioxin] which results in increased expression of FBXW9 mRNA (PMID 25975270)
- [Tetrachlorodibenzodioxin co-treated with Ethinyl Estradiol] results in increased expression of FCER1G mRNA (PMID 17942748)
- [TIPARP gene mutant form results in increased susceptibility to Tetrachlorodibenzodioxin] which results in decreased expression of FCER1G mRNA (PMID 25975270)
- 2,4,5,2',4',5'-hexachlorobiphenyl inhibits the reaction [Tetrachlorodibenzodioxin results in increased expression of FCGR1 mRNA] (PMID 21851831)
- [TIPARP gene mutant form results in increased susceptibility to Tetrachlorodibenzodioxin] which results in decreased expression of FCGR4 mRNA (PMID 25975270)
- [Tetrachlorodibenzodioxin co-treated with Ethinyl Estradiol] results in increased expression of FCGRT mRNA (PMID 17942748)
- [Tetrachlorodibenzodioxin co-treated with Ethinyl Estradiol] results in increased expression of FCNA mRNA (PMID 17942748)
- [Tetrachlorodibenzodioxin co-treated with 2,4,5,2',4',5'-hexachlorobiphenyl co-treated with Diethylhexyl Phthalate co-treated with bisphenol A] results in decreased expression of FDFT1 mRNA (PMID 28433925)
- [Tetrachlorodibenzodioxin co-treated with 2,4,5,2',4',5'-hexachlorobiphenyl co-treated with Diethylhexyl Phthalate co-treated with bisphenol A] results in decreased expression of FDPS mRNA (PMID 28433925)
- [TIPARP gene mutant form results in increased susceptibility to Tetrachlorodibenzodioxin] which results in decreased expression of FDPS mRNA (PMID 25975270)
- [TIPARP gene mutant form results in increased susceptibility to Tetrachlorodibenzodioxin] which results in increased expression of FDX1 mRNA (PMID 25975270)
- [Tetrachlorodibenzodioxin co-treated with Ethinyl Estradiol] results in increased expression of FDXR mRNA (PMID 17942748)
- [Tetrachlorodibenzodioxin co-treated with Ethinyl Estradiol] results in increased expression of FECH mRNA (PMID 17942748)
- [Tetrachlorodibenzodioxin co-treated with Ethinyl Estradiol] results in increased expression of FEN1 mRNA (PMID 17942748)
- [Tetrachlorodibenzodioxin co-treated with Ethinyl Estradiol] results in increased expression of FER mRNA (PMID 17942748)
- [Tetrachlorodibenzodioxin co-treated with Ethinyl Estradiol] results in increased expression of FETUB mRNA (PMID 17942748)
- [Tetrachlorodibenzodioxin co-treated with Ethinyl Estradiol] results in increased expression of FGB mRNA (PMID 17942748)
- [Tetrachlorodibenzodioxin co-treated with Ethinyl Estradiol] results in increased expression of FGD1 mRNA (PMID 17942748)
- [Tetrachlorodibenzodioxin co-treated with Ethinyl Estradiol] results in increased expression of FGD4 mRNA (PMID 17942748)
- [TIPARP gene mutant form results in increased susceptibility to Tetrachlorodibenzodioxin] which results in increased expression of FGD4 mRNA (PMID 25975270)
- Diethylhexyl Phthalate inhibits the reaction [Tetrachlorodibenzodioxin results in increased expression of FGF21 mRNA] (PMID 24769090)
- Diethylhexyl Phthalate inhibits the reaction [Tetrachlorodibenzodioxin results in increased expression of FGF21 protein] (PMID 24769090)
- FGF21 protein results in decreased susceptibility to Tetrachlorodibenzodioxin (PMID 24769090)
- N-(2-(3H-indol-3-yl)ethyl)-9-isopropyl-2-(5-methyl-3-pyridyl)purin-6-amine inhibits the reaction [Tetrachlorodibenzodioxin inhibits the reaction [Thapsigargin results in increased expression of FGF21 mRNA]] (PMID 27226639)
- Tetrachlorodibenzodioxin inhibits the reaction [Glucose deficiency results in increased expression of FGF21 mRNA] (PMID 27226639)
- Tetrachlorodibenzodioxin inhibits the reaction [Thapsigargin results in increased expression of FGF21 mRNA] (PMID 27226639)
- Tetrachlorodibenzodioxin promotes the reaction [NFE2L2 gene mutant form results in increased expression of FGF21 mRNA] (PMID 21846477)
